Organism: Homo sapiens

Ligands in cell-cell communication lists:
- ADM2 (Protein ADM2): listed by CellTalkDB, LIANA consensus, LRdb, NicheNet v1, NicheNet v2, OmniPath ligrecextra; predicted; PMID 32196115
- CGA (Glycoprotein hormones alpha chain): listed by CellTalkDB, LIANA consensus, LRdb, NicheNet v1, NicheNet v2, OmniPath ligrecextra; predicted; PMID 32196115
- FSHB (Follitropin subunit beta): listed by CellTalkDB, LIANA consensus, LRdb, NicheNet v1, NicheNet v2, OmniPath ligrecextra; predicted; PMID 32196115
- GHRH (Somatoliberin): listed by CellTalkDB, LIANA consensus, LRdb, NicheNet v1, NicheNet v2, OmniPath ligrecextra; predicted; PMID 32196115
- INSL3 (Insulin-like 3): listed by CellTalkDB, LIANA consensus, LRdb, NicheNet v1, NicheNet v2, OmniPath ligrecextra; predicted; PMID 32196115
- LHB (Lutropin subunit beta): listed by CellTalkDB, LIANA consensus, LRdb, NicheNet v1, NicheNet v2, OmniPath ligrecextra; predicted; PMID 32196115
- PTH (Parathyroid hormone): listed by CellTalkDB, LIANA consensus, LRdb, NicheNet v1, NicheNet v2, OmniPath ligrecextra; predicted; PMID 32196115
- PTHLH (Parathyroid hormone-related protein): listed by CellTalkDB, LIANA consensus, LRdb, NicheNet v1, NicheNet v2, OmniPath ligrecextra; predicted; PMID 32196115
- SCT (Secretin): listed by CellTalkDB, LIANA consensus, LRdb, NicheNet v1, NicheNet v2, OmniPath ligrecextra; predicted; PMID 32196115
- TSHB (Thyrotropin subunit beta): listed by CellTalkDB, LIANA consensus, LRdb, NicheNet v1, NicheNet v2, OmniPath ligrecextra; predicted; PMID 32196115
- ADCYAP1 (Pituitary adenylate cyclase-activating polypeptide): listed by CellTalkDB, LIANA consensus, LRdb, NicheNet v1, OmniPath ligrecextra; predicted; PMID 32196115
- ADM (Pro-adrenomedullin): listed by CellTalkDB, LIANA consensus, LRdb, NicheNet v1, OmniPath ligrecextra; predicted; PMID 32196115
- AVP (Vasopressin-neurophysin 2-copeptin): listed by CellTalkDB, LIANA consensus, LRdb, NicheNet v1, OmniPath ligrecextra; predicted; PMID 32196115
- CALCA (Calcitonin gene-related peptide 1): listed by CellTalkDB, LIANA consensus, LRdb, NicheNet v1, OmniPath ligrecextra; predicted; PMID 32196115
- CALCB (Calcitonin gene-related peptide 2): listed by CellTalkDB, LIANA consensus, LRdb, NicheNet v1, OmniPath ligrecextra; predicted; PMID 32196115
- CRH (Corticotropin-releasing hormone): listed by CellTalkDB, LIANA consensus, LRdb, NicheNet v1, OmniPath ligrecextra; predicted; PMID 32196115
- GCG (Pro-glucagon): listed by CellTalkDB, LIANA consensus, LRdb, NicheNet v1, OmniPath ligrecextra; predicted; PMID 32196115
- GIP (Gastric inhibitory polypeptide): listed by CellTalkDB, LIANA consensus, LRdb, NicheNet v1, OmniPath ligrecextra; predicted; PMID 32196115
- IAPP (Islet amyloid polypeptide): listed by CellTalkDB, LIANA consensus, LRdb, NicheNet v1, OmniPath ligrecextra; predicted; PMID 32196115
- NPS (Neuropeptide S): listed by CellTalkDB, LIANA consensus, LRdb, NicheNet v2, OmniPath ligrecextra; PMID 32196115
- POMC (Pro-opiomelanocortin): listed by CellTalkDB, LIANA consensus, LRdb, NicheNet v1, OmniPath ligrecextra; predicted; PMID 32196115
- PTH2 (Tuberoinfundibular peptide of 39 residues): listed by CellTalkDB, LIANA consensus, LRdb, NicheNet v2, OmniPath ligrecextra; PMID 32196115
- RLN2 (Prorelaxin H2): listed by CellTalkDB, LIANA consensus, LRdb, NicheNet v1, OmniPath ligrecextra; predicted; PMID 32196115
- RLN3 (Relaxin-3): listed by CellTalkDB, LIANA consensus, LRdb, NicheNet v1, OmniPath ligrecextra; predicted; PMID 32196115
- VIP (VIP peptides): listed by CellTalkDB, LIANA consensus, LRdb, NicheNet v1, OmniPath ligrecextra; predicted; PMID 32196115
- RLN1 (Prorelaxin H1): listed by NicheNet v1; predicted

Receptor: GPR20
Protein name: G protein-coupled receptor 20